CPD-20904 (cpd37031) in ModelSEED biochemistry

formula C62H88CoN13O14PR, charge 0; SMILES *.CC1=C2[N]3[C@H]([C@H](CC(N)=O)[C@@]2(C)CCC(=O)NC[C@@H](C)OP(=O)([O-])O[C@H]2[C@@H](O)[C@@H](n4cnc5cc(C)c(C)cc54)O[C@@H]2CO)[C@]2(C)[N+]4=C(C(C)=C5[N+]6=C(C=C7[N+](=C1[C@@H](CCC(N)=O)C7(C)C)[Co-2]364)[C@@H](CCC(N)=O)[C@]5(C)CC(N)=O)[C@@H](CCC(N)=O)[C@]2(C)CC(N)=O

Synonyms: cob(II)alamin-[corrinoid adenosyltranferase]

MetaCyc CPD-20904

Formed in:
- CPD-20918 <=> RH + CPD-20904 (rxn42319)
- Vitamin B12r + RH <=> CPD-20904 (rxn46414)
Consumed in:
- Reduced-Flavoproteins + 2 CPD-20904 <=> 3 H+ + Oxidized-Flavoproteins + 2 CPD-20905 (rxn40736)